Ubiquinone and other terpenoid-quinone biosynthesis in an organism that the file does not name
Subsystem of Published model iAN840m, a genome-scale metabolic model of an organism that the file does not name. It holds 1 reaction and 1 gene.
The model file names no subsystems; reactions are grouped by the subsystem or pathway that their identifiers have in BiGG, VMH, KEGG or MetaCyc, so a group may be only a fragment of its pathway.

1. Isochorismate_Synthase
   chorismate_C10H8O6 → Isochorismate_C10H8O6  (cytosol)
   Genes: menF